Regulated entity: NEXT complex, TENT4A-ZCCHC7 variant
Type: complex
Organism: Homo sapiens
Identifier: SIGNOR-C606
Members: ZCCHC7, MTREX, TENT4A

Curated causal relations that act on it:
1. MTREX (Exosome RNA helicase MTR4) is a component of NEXT complex, TENT4A-ZCCHC7 variant (complex).
  Evidence (PMID 21855801; Homo sapiens): We identify the trimeric Nuclear Exosome Targeting (NEXT) complex, containing hMTR4, the Zn-knuckle protein ZCCHC8, and the putative RNA binding protein RBM7. ZCCHC8 and RBM7 are excluded from nucleoli, and consistently NEXT is specifically required for the exosomal degradation of promoter upstream transcripts (PROMPTs).
2. TENT4A (Terminal nucleotidyltransferase 4A) is a component of NEXT complex, TENT4A-ZCCHC7 variant (complex).
  Evidence (PMID 21855801; Homo sapiens): We identify the trimeric Nuclear Exosome Targeting (NEXT) complex, containing hMTR4, the Zn-knuckle protein ZCCHC8, and the putative RNA binding protein RBM7. ZCCHC8 and RBM7 are excluded from nucleoli, and consistently NEXT is specifically required for the exosomal degradation of promoter upstream transcripts (PROMPTs).
3. ZCCHC7 (Zinc finger CCHC domain-containing protein 7) is a component of NEXT complex, TENT4A-ZCCHC7 variant (complex).
  Evidence (PMID 21855801; Homo sapiens): We identify the trimeric Nuclear Exosome Targeting (NEXT) complex, containing hMTR4, the Zn-knuckle protein ZCCHC8, and the putative RNA binding protein RBM7. ZCCHC8 and RBM7 are excluded from nucleoli, and consistently NEXT is specifically required for the exosomal degradation of promoter upstream transcripts (PROMPTs).